Gene cluster studied by experiment.
Organism: uncultured bacterium
Genome: LR131286.1, 29-34237
Loci: VDS02706.1-VDS02727.1
Evidence: fosmid library screen, lectin binding assay
PMID: 31275257

Genes in order:

VDS02706.1, 30-1853 (+): transporter, TC 1.B.14.6.1
VDS02707.1, 1884-3398 (+): transporter, TC 8.A.46.1.4
VDS02708.1, 3526-5166 (+): CAZyme, GH33
VDS02709.1, 5215-7176 (+): CAZyme, GH20
VDS02713.1, 12590-14902 (+): CAZyme, GH20
VDS02715.1, 16055-18115 (+): CAZyme, GH20
VDS02710.1, 7178-7843 (+)
VDS02711.1, 7840-9909 (+)
VDS02712.1, 9977-12562 (+): CAZyme, GH2
VDS02714.1, 15033-16058 (+)
VDS02716.1, 18122-20374 (+): CAZyme, GH92
VDS02717.1, 20383-22887 (+): CAZyme, GH2
VDS02718.1, 23135-24229 (+): CAZyme, CE9
VDS02719.1, 24453-25106 (-): transporter, TC 3.A.1.124.6
VDS02720.1, 25411-25533 (-)
VDS02721.1, 25671-26342 (-)
VDS02722.1, 26734-27579 (+): transcription factor, HTH_AraC,HTH_AraC,DBD-SUPERFAMILY + 0035607,DBD-SUPERFAMILY + 0035607
VDS02723.1, 27809-28384 (+)
VDS02724.1, 28741-29355 (+)
VDS02725.1, 29406-30887 (+): CAZyme, GH29
VDS02726.1, 30978-32897 (-): CAZyme, GH97
VDS02727.1, 32921-34237 (-)

The entry described above is host glycan degradation locus of uncultured bacterium (PUL0096).